PAPSS1: pathway-derived functional interactions
Reactome functional interaction network. Organism: Homo sapiens.

PAPSS1 is acted on by [expression control] SP2.
PAPSS1 is functionally linked, without direction, to [same complex, shared input] MAP2K1, MAP2K2, MAPK1, MAPK3, MARK3.
PAPSS1 is inhibited by (-) [inhibition, same complex, shared input] KSR1.
PAPSS1 is inhibited by (-) [inhibition, shared input] BRAF.
PAPSS1 is inhibited by (-) [inhibition] HRAS, KRAS, NRAS, PEBP1, RAF1, YWHAB.